hexanesulfonate (cpd11578) in ModelSEED biochemistry

formula C6H13O3S, charge -1, mass 165.0; SMILES CCCCCCS(=O)(=O)[O-]; InChIKey FYAQQULBLMNGAH-UHFFFAOYSA-M

Synonyms: 1-hexanesulfonate; hexane-1-sulfonate; hexanesulfonic acid

MetaCyc CPD0-2074

Formed in:
- H2O [inside] + ATP [inside] + hexanesulfonate [outside] => ADP [inside] + Phosphate [inside] + H+ [inside] + hexanesulfonate [inside] (rxn05585)
Consumed in:
- O2 + FMNH2 + hexanesulfonate => H2O + FMN + Sulfite + hexanal (rxn10067)